Reaction catalysed:
- 3-maleylpyruvate = 3-fumarylpyruvate
Rhea reactions: 3-maleylpyruvate = 3-fumarylpyruvate (RHEA:17393)
Cofactors recorded on its proteins: glutathione (1)
Pathways recorded on its proteins:
- Aromatic compound metabolism; naphthalene degradation (1)

Swiss-Prot proteins (2 in 2 organisms):
- Klebsiella pneumoniae: mhbI (P80580)
- Ralstonia sp: nagL (O86043)

This is EC 5.2.1.4, maleylpyruvate isomerase.
Class: Isomerases (EC 5.-.-.-) > Cis-trans-isomerases (EC 5.2.-.-) > Cis-trans isomerases (EC 5.2.1.-)
